# Lamivudine, nevirapine and zidovudine
KEGG drug D11521

Properties:
* Component: Lamivudine, Nevirapine, Zidovudine

Efficacy:
* Antiviral

Diseases:
* HIV-1 infection

Targets:
* HIV-1 reverse transcriptase

Pathways of the targets:
* Viral genome structure (ko03230)
* Viral replication (ko03240)
* Viral life cycle - HIV-1 (ko03250)

Metabolism:
* Enzyme: CYP3A, CYP2B6, UGT
* Transporter: SLC22A2, SLC47A1, SLC47A2

Interactions:
* CYP induction: CYP3A, CYP2B6

Class:
* Antiviral
* DG03107  Anti-HIV agent
* Metabolizing enzyme substrate
* DG02919  CYP2B6 substrate
* DG01633  CYP3A/CYP3A4 substrate
* DG02924  UGT substrate
* Metabolizing enzyme inducer
* DG02891  CYP2B6 inducer
* DG02853  CYP3A/CYP3A4 inducer
* Transporter substrate
* DG02854  SLC22A2 substrate
* DG02964  SLC47A1 substrate
* DG03002  SLC47A2 substrate

Classification:
* Anatomical Therapeutic Chemical (ATC) classification > J ANTIINFECTIVES FOR SYSTEMIC USE > J05 ANTIVIRALS FOR SYSTEMIC USE > J05A DIRECT ACTING ANTIVIRALS > J05AR Antivirals for treatment of HIV infections, combinations > J05AR05 Zidovudine, lamivudine and nevirapine
* Drug groups > Antiviral > DG03107  Anti-HIV agent
* Drug groups > Metabolizing enzyme substrate > DG02919  CYP2B6 substrate
* Drug groups > Metabolizing enzyme substrate > DG01633  CYP3A/CYP3A4 substrate
* Drug groups > Metabolizing enzyme substrate > DG02924  UGT substrate
* Drug groups > Metabolizing enzyme inducer > DG02891  CYP2B6 inducer
* Drug groups > Metabolizing enzyme inducer > DG02853  CYP3A/CYP3A4 inducer
* Drug groups > Transporter substrate > DG02854  SLC22A2 substrate
* Drug groups > Transporter substrate > DG02964  SLC47A1 substrate
* Drug groups > Transporter substrate > DG03002  SLC47A2 substrate
* Antimicrobials > Antivirals > Genome replication inhibitor > HIV reverse transcriptase inhibitor
* Drug metabolizing enzymes and transporters [br08309.html] > Drug metabolizing enzymes
* Drug metabolizing enzymes and transporters [br08309.html] > Drug transporters

Comment:
* Lamivudine is a substrate of OCT2, MATE1 and MATE2-K.
* Nevirapine is a substrate and an inducer of CYP3A and CYP2B6.
* Zidovudine is metabolized by UDP-glucuronosyltransferase (UGT).
* ATC code: J05AR05

Cross-references:
* PubChem: 384585497
* » Japanese version   » Back
